PCSK9-mediated LDL receptor degradation
Organism: Homo sapiens. WikiPathways WP2846.
Classified as: lipoprotein metabolic pathway; cholesterol metabolic pathway; hepatocyte

Exogenously, circulating PCSK9 (Proprotein convertase subtilisin/kexin type 9) protein binds to LDLR (LDL receptor). Once internalized into the liver cell, the PCSK9 protein directs the LDLR to the lysosome for degradation. Intrinsically, PCSK9, which is secreted from the Golgi apparatus, binds the LDLR before it reaches the cell surface, leading it to lysosomal degradation. However, the precise mechanisms by which the intrinsic degradation pathway operates are still unknown. Abbreviations: LDLR, LDL receptor; PCSK9, proprotein convertase subtilisin/kexin type 9.

How the pathway is wired:
- PCSK9 leads to PCSK9:LDLR complex
- PCSK9:LDLR complex leads to PCSK9:LDLR complex
- LDLR leads to PCSK9:LDLR complex
- LDLR leads to LDLR
- nucleus leads to nucleus
- PCSK9:LDLR complex is converted to nucleus
- PCSK9 [golgi apparatus] is converted to PCSK9:LDLR complex
- PCSK9 [golgi apparatus] leads to PCSK9

Members (2): LDLR, PCSK9

Compounds: LDL cholesterol (ChEBI 47774)

Diagram labels: Hepatocyte; Endocytosis; Endosome; LDL-receptor recycling; LDL-receptor synthesis; Lysosomal degradation; Secretion
References:
- Brautbar A et al. (2011) Pharmacological strategies for lowering LDL cholesterol: statins and beyond. Nat Rev Cardiol. PMID 21321561